DOCK2: innate immunity interactions
Curated in InnateDB. Organism: Homo sapiens.

TRIM23 interacts with DOCK2 (physical association). two hybrid, PMID 25416956